Pathway figure: Lactate and LOX regulation of the HCAR1-RAS/PI3K signaling cascades
Paper: Lactate Oxidase Disrupts Lactate-Activated RAS and PI3K Oncogenic Signaling. Chandler R. Keller, et al. Cancers (Basel). 2024 Aug;16(16). PMC11353192, F7
Text mining of the figure suggests these Homo sapiens genes: TF, HCAR1, SOS1, GRB2, GAB1, LOX

Caption: Model of lactate and LOX regulation of the HCAR1-RAS/PI3K signaling cascades. TME lactate activates HCAR1, which induces the assembly of a protein complex that includes the receptor itself, GRB2, SOS1, RAS, GAB1, p85, and p110β. Subsequently, the RAS and PI3K pathways are activated and transduce the lactate-triggered signals, via phosphorylated ERK1/2 and AKT, respectively, to the downstream transcription factors that further mediate the transcription of the genes involved in promoting the signaling and cancer cell survival and growth (left panel). Introducing LOX to the TME depletes lactate and renders HCAR1 inactive for triggering the assembly of the RAS and PI3K signaling complex. The disassembled HCAR1-associated RAS and PI3K signaling proteins are targeted for degradation by proteasomes (right panel). TME, tumor microenvironment; PM, plasma membrane; TF, transcription factor; the criss cross lines in the right panel represent removal or loss of interaction or signaling
